Organism: Mus musculus
Source: CORUM 5.0

Subunits:
- Grb2
- Ptpn11

Complex: Grb2-Shp2 complex, FGF stimulated